Systems Biology Approach Reveals Genome to Phenome Correlation in Type 2 Diabetes
Systems Biology Approach Reveals Genome to Phenome Correlation in Type 2 Diabetes. Priyanka Jain, et al. PLoS One. 2013;8(1):e53522. PMC3538588, F8

T2D genome, T2D interactome, T2D transcriptome and antidiabetic drug interacting genes are mapped on to KEGG pathway for TGF-beta signaling. Red: genome, interactome and transcriptome; brown: interactome, transcriptome and antidiabetic drug interacting genes; green: interactome and transcriptome; yellow: interactome; grey: antidiabetic drug interacting genes.

Automatic matches of the figure's words to Homo sapiens gene names (unchecked): SMAD4, IFNG, SMAD6, SMAD7, RBX1, CUL1, SKP1, LTBP1, RHOA, FST, PITX2, NODAL
